Mitogen-activated protein kinase HOG1 (gene HOG1, UniProt P0CP69, HMDBP13531); also called MAP kinase HOG1

Organism: Cryptococcus deneoformans B-3501A
EC: 2.7.11.24
Specific function: Mitogen-activated protein kinase involved in a signal transduction pathway that is activated by changes in the osmolarity of the extracellular environment. Controls osmotic regulation of transcription of target genes. Also involved in response UV radiations and mediates the sensitivity to fludioxonil, an agricultural fungicide (By similarity).
Domains: Pkinase (PF00069)

Pathways
MAPK signaling pathway - yeast (map04011); Mitophagy - yeast (map04139)

Associated metabolites
Fludioxonil

Gene Ontology
Biological process: stress-activated MAPK cascade
Cellular component: cytoplasm; nucleus
Molecular function: ATP binding; protein serine kinase activity; protein threonine kinase activity; MAP kinase activity

References
PMID 15653466